Pentose and glucuronate interconversion in Corynebacterium glutamicum (strain ATCC 13032 / DSM 20300 / JCM 1318 / BCRC 11384 / CCUG 27702 / LMG 3730 / NBRC 12168 / NCIMB 10025 / NRRL B-2784 / 534)

Class: Carbohydrate metabolism

Member: Uronate isomerase, gene uxaC (Cgl2484), UniProt Q8NMT1, EC 5.3.1.12
  D-glucuronate = D-fructuronate [RHEA:13049]
  aldehydo-D-galacturonate = keto-D-tagaturonate [RHEA:27702]
